Organism: Bos taurus
Type: enzyme
EC: 1.2.4.4
General function: Energy production and conversion
Specific function: The branched-chain alpha-keto dehydrogenase complex catalyzes the overall conversion of alpha-keto acids to acyl-CoA and CO(2). It contains multiple copies of three enzymatic components: branched-chain alpha-keto acid decarboxylase (E1), lipoamide acyltransferase (E2) and lipoamide dehydrogenase (E3).

Reactions
3-Methyl-1-hydroxybutyl-ThPP + Lipoamide => S-(3-Methylbutanoyl)-dihydrolipoamide-E
3-Methyl-1-hydroxybutyl-ThPP + 2-Methyl-1-hydroxypropyl-ThPP => Thiamine pyrophosphate
2-Methyl-1-hydroxypropyl-ThPP => S-(2-Methylpropionyl)-dihydrolipoamide-E
Lipoamide => S-(2-Methylpropionyl)-dihydrolipoamide-E
Ketoleucine + Thiamine pyrophosphate = 3-Methyl-1-hydroxybutyl-ThPP + Carbon dioxide
Alpha-ketoisovaleric acid + Thiamine pyrophosphate => 2-Methyl-1-hydroxypropyl-ThPP + Carbon dioxide
3-Methyl-2-oxovaleric acid + Thiamine pyrophosphate => 2-Methyl-1-hydroxypropyl-ThPP + Carbon dioxide
2-Ketobutyric acid + Coenzyme A + NAD => Propionyl-CoA + NADH

Associated metabolites
Alpha-ketoisovaleric acid

Protein: 2-oxoisovalerate dehydrogenase subunit beta, mitochondrial (gene BCKDHB, UniProt P21839, BMDBP00638)